Relations of Homo sapiens NUDT1 in Comparative Toxicogenomics Database, through Pathway Commons
This database curates links between chemicals and genes. Its gene-to-gene pairs are inferred by rule, often only because both genes are linked to the same chemical, so the cited papers may not show a direct effect.

NUDT1 controls expression of OGG1 [PMID 25127756].
NUDT1 has its expression controlled by INS [PMID 28628672]; OGG1 [PMID 25127756].
NUDT1 has its state changed by AQP7 [PMID 11972053, 32406909]; AQP9 [PMID 11972053, 19341753, 32406909]; AS3MT [PMID 28537708, 32406909]; CTSL [PMID 23968587, 32406909]; GSTO1 [PMID 16930657, 32406909]; PNP [PMID 12928150, 19248796, 32406909]; SLCO1B1 [PMID 16479312, 32406909].
NUDT1 is affected by 17beta-estradiol [PMID 19167446]; 2,3,7,8-tetrachlorodibenzodioxine [PMID 12377990]; 3-isobutyl-1-methyl-7H-xanthine [PMID 28628672]; 4,4'-sulfonyldiphenol [PMID 28628672]; Arsenic [PMID 32525701]; Enterolactone [PMID 19167446]; Gold [PMID 36057382]; Resveratrol [PMID 19167446]; aflatoxin B1 [PMID 20106945]; all-trans-retinoic acid [PMID 21934132]; arsenite(3-) [PMID 32406909]; beauvericin [PMID 32407736]; benzo[a]pyrene [PMID 32234424]; benzo[a]pyrene diol epoxide I [PMID 19150397]; benzo[e]pyrene [PMID 30157460]; bisphenol A [PMID 30903817]; cadmium atom [PMID 24376830]; calcitriol [PMID 21592394]; cerium trichloride [PMID 28954213]; cisplatin [PMID 16803524]; copper(II) sulfate [PMID 19549813]; coumestrol [PMID 19167446]; crocidolite asbestos [PMID 11181447]; cyclosporin A [PMID 20106945, 25562108]; dexamethasone [PMID 28628672].
NUDT1 is affected by dicrotophos [PMID 28302478]; dimethyl sulfoxide [PMID 24834073]; dioxygen [PMID 25030372, 35883890]; enniatin [PMID 32407736]; indometacin [PMID 28628672]; ivermectin [PMID 32959892]; methapyrilene [PMID 30157460]; nitrogen dioxide [PMID 27206323]; paracetamol [PMID 22230336, 33387578]; paraquat [PMID 23315990]; perfluorononanoic acid [PMID 32588087]; perfluorooctanoic acid [PMID 36326898]; phenobarbital [PMID 19159669]; quercetin [PMID 21632981]; rotenone [PMID 18191903]; sodium arsenite [PMID 33141059, 34032870]; temozolomide [PMID 31758290]; testosterone [PMID 21592394]; troglitazone [PMID 19140230]; tunicamycin [PMID 22378314]; valproic acid [PMID 21427059, 23179753, 29154799].
NUDT1 is in a complex with G3BP1.